Candidate Homo sapiens genes, from OCR of the figure and alias matching: ATP7A, FDX1, DLAT, ACTA2, RUNX2, BMP2

Caption: Schematic diagram illustrating the molecular mechanisms underlying the protective effect of Elabela in vascular calcification Upregulation of FDX1 and Slc31a1 during vascular calcification pathology leads to cuproptosis in VSMCs, thereby triggering mitochondrial damage and accelerating the process of osteogenic transition of VSMCs. More importantly, Elabela alleviates cuproptosis and vascular calcification, as well as the subsequent mitochondrial damage and cellular senescence by facilitating the PPAR-γ/ATP7a signaling pathway. FDX1, ferredoxin 1; Slc31a1, solute carrier family 31 member 1; Runx2, runt-related transcription factor 2; BMP2, bone morphogenetic protein-2; Acta2, alpha-smooth muscle actin; SM22α, smooth muscle 22 alpha; Slc31a1, solute carrier family 31 member 1; ATP7a, ATPase copper transporting alpha; PPAR-γ, peroxisome proliferator activated receptor gamma
Paper: Elabela alleviates cuproptosis and vascular calcification in vitaminD3- overloaded mice via regulation of the PPAR-γ /FDX1 signaling. Rui-Qiang Qi, et al. Mol Med. 2024;30(NA). PMC11577739, F9
Pathway figure: Elabela alleviates cuproptosis and vascular calcification in vitaminD3- overloaded mice via regulation of the PPARG /FDX1 signaling
